MNXR112107: sedoheptulose-7-phosphate:D-glyceraldehyde-3-phosphate glyceronetransferase

Reaction: beta-D-fructose 6-phosphate (MNXM1107898) + D-erythrose 4-phosphate (MNXM258) = D-glyceraldehyde 3-phosphate (MNXM1372045) + D-sedoheptulose 7-phosphate (MNXM733314)
Mass and charge balanced.
Compounds:
- beta-D-fructose 6-phosphate (MNXM1107898; chebi:57634), C6H11O9P, charge -2, SMILES O=P([O-])([O-])OC[C@H]1O[C@](O)(CO)[C@@H](O)[C@@H]1O
- D-erythrose 4-phosphate (MNXM258; chebi:16897), C4H7O7P, charge -2, SMILES O=C[C@H](O)[C@H](O)COP(=O)([O-])[O-]
- D-glyceraldehyde 3-phosphate (MNXM1372045; chebi:59776), C3H5O6P, charge -2, SMILES O=C[C@H](O)COP(=O)([O-])[O-]
- D-sedoheptulose 7-phosphate (MNXM733314; chebi:57483), C7H13O10P, charge -2, SMILES O=C(CO)[C@@H](O)[C@H](O)[C@H](O)[C@H](O)COP(=O)([O-])[O-]
EC numbers: 2.2.1.2 (transaldolase)

The same reaction in each source database:
- KEGG R01827 (sedoheptulose-7-phosphate:D-glyceraldehyde-3-phosphate glyceronetransferase): Sedoheptulose 7-phosphate + D-Glyceraldehyde 3-phosphate <=> D-Erythrose 4-phosphate + beta-D-Fructose 6-phosphate
- KEGG R08575 (sedoheptulose-7-phosphate:D-glyceraldehyde-3-phosphate glyceronetransferase): Sedoheptulose 7-phosphate + D-Glyceraldehyde 3-phosphate <=> D-Erythrose 4-phosphate + D-Fructose 6-phosphate
- MetaCyc TRANSALDOL-RXN: D-sedoheptulose 7-phosphate + D-glyceraldehyde 3-phosphate <=> beta-D-fructofuranose 6-phosphate + D-erythrose 4-phosphate
- Rhea 17053: D-sedoheptulose 7-phosphate + D-glyceraldehyde 3-phosphate = D-erythrose 4-phosphate + beta-D-fructose 6-phosphate
- ModelSEED rxn01333 (sedoheptulose-7-phosphate:D-glyceraldehyde-3-phosphate glyceronetransferase; R01827; Sedoheptulose-7-phosphate:D-glyceraldehyde-3-phosphate; Transaldolase; dihydroxyacetone synthase; dihydroxyacetonetransferase; formaldehyde transketolase; glyceronetransferase): Glyceraldehyde3-phosphate + Sedoheptulose7-phosphate = D-fructose-6-phosphate + D-Erythrose4-phosphate
- ModelSEED rxn15751 (sedoheptulose-7-phosphate:D-glyceraldehyde-3-phosphate glyceronetransferase; R08575; Sedoheptulose-7-phosphate:D-glyceraldehyde-3-phosphate; Transaldolase; dihydroxyacetone synthase; dihydroxyacetonetransferase; formaldehyde transketolase; glyceronetransferase): Glyceraldehyde3-phosphate + Sedoheptulose7-phosphate = D-fructose-6-phosphate + D-Erythrose4-phosphate
- ModelSEED rxn29919 (TRANSALDOL-RXN.d): Glyceraldehyde3-phosphate + Sedoheptulose7-phosphate = D-Erythrose4-phosphate + beta-D-Fructose 6-phosphate
- ModelSEED rxn33316 (Transaldolase; Sedoheptulose-7-phosphate:D-glyceraldehyde-3-phosphate; dihydroxyacetone synthase; dihydroxyacetonetransferase; formaldehyde transketolase; glyceronetransferase; rxn1578_m; sedoheptulose-7-phosphate:D-glyceraldehyde-3-phosphate glyceronetransferase): Glyceraldehyde3-phosphate + Sedoheptulose7-phosphate = D-fructose-6-phosphate + D-Erythrose4-phosphate
- ModelSEED rxn33318 (Transaldolase; Sedoheptulose-7-phosphate:D-glyceraldehyde-3-phosphate; dihydroxyacetone synthase; dihydroxyacetonetransferase; formaldehyde transketolase; glyceronetransferase; rxn1578_p; sedoheptulose-7-phosphate:D-glyceraldehyde-3-phosphate glyceronetransferase): Glyceraldehyde3-phosphate + Sedoheptulose7-phosphate = D-fructose-6-phosphate + D-Erythrose4-phosphate
